Pathway: riboflavin biosynthesis
Organism: Chlorobium phaeobacteroides (strain BS1)

Class: Cofactor biosynthesis

Sub-pathway: riboflavin from 2-hydroxy-3-oxobutyl phosphate and 5-amino-6-(D-ribitylamino)uracil
Step 1 of 2: 6,7-dimethyl-8-ribityllumazine synthase, gene ribH (Cphamn1_0291), UniProt B3EL33, EC 2.5.1.78
  (2S)-2-hydroxy-3-oxobutyl phosphate + 5-amino-6-(D-ribitylamino)uracil = 6,7-dimethyl-8-(1-D-ribityl)lumazine + phosphate + 2 H2O + H(+) [RHEA:26152]
  Function: Catalyzes the formation of 6,7-dimethyl-8-ribityllumazine by condensation of 5-amino-6-(D-ribitylamino)uracil with 3,4-dihydroxy-2-butanone 4-phosphate. This is the penultimate step in the biosynthesis of riboflavin.
  Evidence for the pathway: by sequence model
